TRIM31 (tripartite motif containing 31)
Signalling relations curated in SPIKE. Organism: Homo sapiens.

- Interacts with: UBE2D3 (Y2H) [PMID 19549727]; UBE2D2 (Y2H) [PMID 19549727]; UBE2D1 (Y2H) [PMID 19549727]; MAGEA1 (IP) [PMID 16189514]; UBE2D4 (Y2H) [PMID 19549727]; TRAF2 (IP) [PMID 16189514, 16713569]; MAGED4 (Y2H) [PMID 16189514]